(R)-pantothenate biosynthesis in Rhodococcus opacus (strain B4)

Class: Cofactor biosynthesis

Sub-pathway: beta-alanine from L-aspartate
Step 1 of 1: Aspartate 1-decarboxylase, gene panD (ROP_43320), UniProt C1BA76, EC 4.1.1.11
  L-aspartate + H(+) = beta-alanine + CO2 [RHEA:19497]
  Cofactors: pyruvate
  Location: Cytoplasm
  Evidence for the pathway: by sequence model
